Type: protein
Organism: Homo sapiens

Curated causal relations that act on it:
1. Ub:E2 (complex: E2 conjugating enzyme, Ubiquitin) up-regulates the activity of [this protein] by ubiquitination.
  Evidence (PMID 34199813; Homo sapiens): The ubiquitination process is mediated sequentially by three classes of enzymes consisting of a Ub-activating enzyme E1, a Ub-conjugating enzyme E2, and a Ub ligase E3. Ub is first activated by E1 in an adenosine 5′-triphosphate (ATP)-dependent manner t

Regulated entity: MUL1
Identifier: Q969V5
Protein name: Mitochondrial ubiquitin ligase activator of NFKB 1